MNXR206619: reaction in the MetaNetX namespace

Reaction: NADH (MNXM10) + 3-oxo-(4R,8R,12R)-trimethyl-tridecanoyl-CoA (MNXM1560419) + H(+) (MNXM1) = 3(R)-hydroxy-(4R,8R,12R)-trimethyl-tridecanoyl-CoA (MNXM1560420) + NAD(+) (MNXM8)
Mass and charge balanced.
Compounds:
- NADH (MNXM10; chebi:57945), C21H27N7O14P2, charge -2, SMILES NC(=O)C1=CN([C@@H]2O[C@H](COP(=O)([O-])OP(=O)([O-])OC[C@H]3O[C@@H](N4C=NC5=C4N=CN=C5N)[C@H](O)[C@@H]3O)[C@@H](O)[C@H]2O)C=CC1
- 3-oxo-(4R,8R,12R)-trimethyl-tridecanoyl-CoA (MNXM1560419; vmhM:CE5939), C37H60N7O18P3S, charge -4, SMILES CC(C)CCCC(C)CCCC(C)C(=O)CC(=O)SCCN=C([O-])CCN=C([O-])C(O)C(C)(C)COP(=O)(O)OP(=O)(O)OCC1OC(N2C=NC3=C(N)N=CN=C32)C(O)C1OP(=O)([O-])[O-]
- H(+) (MNXM1; mnx:PROTON), H, charge 1, SMILES [H+]
- 3(R)-hydroxy-(4R,8R,12R)-trimethyl-tridecanoyl-CoA (MNXM1560420; vmhM:CE5940), C37H62N7O18P3S, charge -4, SMILES CC(C)CCCC(C)CCCC(C)C(O)CC(=O)SCCN=C([O-])CCN=C([O-])C(O)C(C)(C)COP(=O)(O)OP(=O)(O)OCC1OC(N2C=NC3=C(N)N=CN=C32)C(O)C1OP(=O)([O-])[O-]
- NAD(+) (MNXM8; chebi:57540), C21H26N7O14P2, charge -1, SMILES NC(=O)C1=CC=C[N+]([C@@H]2O[C@H](COP(=O)([O-])OP(=O)([O-])OC[C@H]3O[C@@H](N4C=NC5=C4N=CN=C5N)[C@H](O)[C@@H]3O)[C@@H](O)[C@H]2O)=C1

The same reaction in each source database:
- VMH RE3088X: Nicotinamide adenine dinucleotide + 3(R)-hydroxy-(4R,8R,12R)-trimethyl-tridecanoyl-CoA => h + Nicotinamide adenine dinucleotide - reduced + 3-oxo-(4R,8R,12R)-trimethyl-tridecanoyl-CoA
